MNXR207102: reaction in the MetaNetX namespace

Reaction: ITP + D-mannose + H(+) = beta-D-mannose 6-phosphate + IDP
Mass and charge balanced.
Compounds:
- ITP (MNXM1103428; chebi:61402), C10H11N4O14P3, charge -4, SMILES O=C1NC=NC2=C1N=CN2[C@@H]1O[C@H](COP(=O)([O-])OP(=O)([O-])OP(=O)([O-])[O-])[C@@H](O)[C@H]1O
- D-mannose (MNXM1364107; chebi:4208), C6H12O6, charge 0, SMILES OC[C@H]1OC(O)[C@@H](O)[C@@H](O)[C@@H]1O
- H(+) (MNXM1; mnx:PROTON), H, charge 1, SMILES [H+]
- beta-D-mannose 6-phosphate (MNXM1103551; chebi:49728), C6H13O9P, charge 0, SMILES O=P(O)(O)OC[C@H]1O[C@@H](O)[C@@H](O)[C@@H](O)[C@@H]1O
- IDP (MNXM1104559; chebi:58280), C10H11N4O11P2, charge -3, SMILES O=C1NC=NC2=C1N=CN2[C@@H]1O[C@H](COP(=O)([O-])OP(=O)([O-])[O-])[C@@H](O)[C@H]1O

The same reaction in each source database:
- VMH r0360: D-Mannose + ITP(3-) => h + IDP(3-) + D-Mannose 6-phosphate
